Automatic matches of the figure's words to Homo sapiens gene names (unchecked): STAT3, HAMP, SOSTDC1

Caption: Regulation of cancer hepcidin production. Hepcidin is produced by the liver and malignant tumour cells. Hepcidin overexpression in tumour tissue is linked to BMP molecules, such as BMP7, and inflammatory triggers, including interleukin-6. In cancer tissue, the Wnt pathway and the sclerostin domain-containing protein 1 (SOSTDC1), which is downregulated due to epigenetic silencing, have been found to regulate hepcidin. Ferroportin sequesters iron in tumour cells when hepcidin levels rise in the tumour microenvironment. Hepcidin increases with TFR1 overexpression, which enhances tumour cell iron availability. Increasing iron stores helps tumour cells survive and grow [97]. Reproduced via Biorender from Ref. [97] with permission under a Creative Commons Attribution License (CC-BY), copyright the authors
Paper: Crossroads of Iron Metabolism and Inflammation in Colorectal Carcinogenesis: Molecular Mechanisms and Therapeutic Perspectives. Nahid Ahmadi, et al. Genes (Basel). 2025 Oct;16(10). PMC12563425, F3
Pathway figure: Cancer hepcidin production
